MNXR97097: Diacylglycerol kinase (n-C16:1)

Reaction: 1,2-Diacyl-sn-glycerol (dihexadec-9-enoyl, n-C16:1) + ATP = ADP + 1,2-dihexadec-9-enoyl-sn-glycerol 3-phosphate
Mass and charge balanced.
Compounds:
- 1,2-Diacyl-sn-glycerol (dihexadec-9-enoyl, n-C16:1) (MNXM3774; biggM:12dgr161), C35H64O5, charge 0, SMILES CCCCCCC=CCCCCCCCC(=O)OCC(CO)OC(=O)CCCCCCCC=CCCCCCC
- ATP (MNXM3; chebi:30616), C10H12N5O13P3, charge -4, SMILES NC1=NC=NC2=C1N=CN2[C@@H]1O[C@H](COP(=O)([O-])OP(=O)([O-])OP(=O)([O-])[O-])[C@@H](O)[C@H]1O
- ADP (MNXM40333; chebi:456216), C10H12N5O10P2, charge -3, SMILES NC1=NC=NC2=C1N=CN2[C@@H]1O[C@H](COP(=O)([O-])OP(=O)([O-])[O-])[C@@H](O)[C@H]1O
- 1,2-dihexadec-9-enoyl-sn-glycerol 3-phosphate (MNXM90510; biggM:pa161), C35H64O8P, charge -1, SMILES CCCCCCC=CCCCCCCCC(=O)OCC(COP(=O)([O-])O)OC(=O)CCCCCCCC=CCCCCCC
EC numbers: 2.7.1.107 (diacylglycerol kinase (ATP))

The same reaction in each source database:
- BiGG DAGK161 (Diacylglycerol kinase (n-C16:1)): ADP C10H12N5O10P2 + H+ + 1,2-dihexadec-9-enoyl-sn-glycerol 3-phosphate = 1,2-Diacyl-sn-glycerol (dihexadec-9-enoyl, n-C16:1) + ATP C10H12N5O13P3
- ModelSEED rxn08298 (diacylglycerol kinase (n-C16:1); DAGK161): ATP + 1,2-Diacyl-sn-glycerol dihexadec-9-enoyl = ADP + 1,2-dihexadec-9-enoyl-sn-glycerol 3-phosphate
